SynGO synapse annotation of Sptbn1
GO-CAM causal activity model. Organism: Rattus norvegicus.
Rationale: Fig3 shows STED microscopy of betaII spectrin in combination with Homer (postsynaptic marker), Bassoon (presynaptic marker) and phalloidin, staining filamentous actin (mainly in spines). BetaII spectrin shows a periodic striped pattern in the dendrite that extends into the neck of spines and spine head. Supplementary Fig 5 shows an extended gallery of these spine images. betaII spectrin labeling does not seem to overlap with the active zone/PSD contact area indicated by the Homer and Bassoon staining.. Experimental description: M&M: "Cultures of hippocampal neurons were prepared from Wistar rats of mixed sex at postnatal day P0-P1..."

Annotated activities:
1. activity of Sptbn1 [PMID 27220554]
   occurs in: postsynapse (part of glutamatergic synapse (part of hippocampal formation)) [PMID 27220554]

Gene products: Sptbn1